(-)-premnaspirodiene (cpd23740) in ModelSEED biochemistry

formula C15H24, charge 0, mass 204.0; SMILES C=C(C)[C@@H]1CC[C@@]2(C1)C(C)=CCC[C@H]2C; InChIKey WEZDOYDDKIHCLM-RBSFLKMASA-N

Synonyms: (2R,5S,10R)-6,10-dimethyl-2-(prop-1-en-2-yl)spiro[4.5]dec-6-ene; premnaspirodiene

MetaCyc CPD-13107; ChEBI 46971

Formed in:
- Farnesyldiphosphate => PPi + (-)-premnaspirodiene (rxn48613)
Consumed in:
- O2 + (-)-premnaspirodiene + reduced [NADPH--hemoprotein reductase] <=> H2O + H+ + Solavetivol + oxidized [NADPH--hemoprotein reductase] (rxn49834)
- 2 O2 + (-)-premnaspirodiene + 2 reduced [NADPH--hemoprotein reductase] <=> 3 H2O + 2 H+ + Solavetivone + 2 oxidized [NADPH--hemoprotein reductase] (rxn50076)